Pathway figure: The Notch signaling pathway
Paper: The Pathogenic Role of Notch Activation in Podocytes. Thiruvur Niranjan, et al. Nephron Exp Nephrol. ;111(4):e73-e79. PMC2851161, Figure 1
Candidate Homo sapiens genes, from OCR of the figure and alias matching: JAG1, HEY, NOTCH4, NOTCH2, NOTCH1, NOTCH3

Caption: Schematic representation of the Notch signaling pathway. Upon Delta or Jagged activation Notch receptor undergoes proteolytic cleavage dependent on gamma secretase activity. Notch intracellular domain (NICD) translocates to the nucleus, and binding to Rbp (also known as CSL), activates the dissociation of co-repressor complex resulting in induction of Hes and other target genes. ICN1 later undergoes ubiquitination and proteosome mediated degradation.
